Regulon: SgaR regulon
Organism: Enterobacter sp. 638
Source: RegPrecise 3
Regulator type: Transcription factor
Regulation mode: repressor
Size: 6 genes in 2 operons
Method: comparative genomics reconstruction; positions are relative to the first gene's start codon
Biological process: Ascorbate utilization
Effector: Ascorbate-6-phosphate
Regulator family: LacI
Regulator locus tag: Ent638_2847
Regulog: SgaR - Enterobacteriales

Regulated operons:
- sgaA-sgaB-sgaT-tktA-tktB. Sites: ATTTGATAGCGCTATCACAA at -129 (score 6.2); GATTGGTAGCGCTATCTTTG at -95 (score 5.6). Genes: sgaA (Ent638_2846): Ascorbate-specific PTS system, EIIA component (EC 2.7.1.-); sgaB (Ent638_2845): Ascorbate-specific PTS system, EIIB component (EC 2.7.1.69); sgaT (Ent638_2844): Ascorbate-specific PTS system, EIIC component; tktA (Ent638_2843): Transketolase, N-terminal section (EC 2.2.1.1); tktB (Ent638_2842): Transketolase, C-terminal section (EC 2.2.1.1).
- sgaR. Sites: CAAAGATAGCGCTACCAATC at -161 (score 5.6); TTGTGATAGCGCTATCAAAT at -127 (score 6.2). Genes: sgaR (Ent638_2847): Ascorbate utilization transcriptional regulator SgaR, LacI family.
